Lesiczka2024 - Genome-scale Metabolic Model Midichloria mitochondrii (BioModels MODEL2404170001): Butanoate metabolism
Organism: Candidatus Midichloria mitochondrii
3 reactions and 2 genes.
The model assigns no subsystems; reactions are grouped by the KEGG pathway of their KEGG reaction, so a group may be only a fragment of its pathway.

1. Acetoin dehydrogenase (ACTD), EC 1.1.1.303
   R Acetoin + NAD+ => Diacetyl + H+ + NADH  (cytosol)

2. Succinyl-CoA:acetate CoA transferase (SUCOAACTr), EC 2.8.3.18
   Acetate + Succinyl-CoA <=> Acetyl-CoA + Succinate  (cytosol)

3. Acetyl-CoA C-acetyltransferase (ACACT1r), EC 2.3.1.9
   2 Acetyl-CoA <=> Acetoacetyl-CoA + CoA  (cytosol)
   Genes: Ir9_Mm_01352 or Ir9_Mm_01353

Genes: Ir9_Mm_01352, Ir9_Mm_01353